# Azinphos-ethyl
KEGG compound C18644

## Properties
* Formula: C12H16N3O3PS2
* Exact mass: 345.0371
* Mol weight: 345.38

## Classification
* Pesticides > Pesticides > Insecticides > Organophosphorus insecticides

## Cross-references
* CAS: 2642-71-9
* PubChem: 124489318
* ChEBI: 38587
